SB 216763
organism not stated, Comparative Toxicogenomics Database, MeSH C417521

SB 216763 results in decreased activity of protein:
- GSK3B (PMID 15979805)

SB 216763 results in increased susceptibility to protein:
- INS (PMID 19228266)

Interactions in context:
- SB 216763 inhibits the reaction [Aspirin results in increased activity of CASP3 protein] (PMID 19706045)
- SB 216763 binds to and results in decreased activity of GSK3B protein (PMID 15958644)
- SB 216763 promotes the reaction [Aspirin results in increased expression of PTGS2 protein] (PMID 19706045)

Effects on cell and tissue processes:
- SB 216763 inhibits the reaction [Aspirin results in increased apoptotic process], in Mesenchymal Stem Cells (PMID 19706045)
